(4-(7-chloroquinolin-4-yl)piperazino)(1-phenyl-5-(trifluoromethyl)-1H-pyrazol-4-yl)methanone
Danio rerio, Comparative Toxicogenomics Database, MeSH C000603489

(4-(7-chloroquinolin-4-yl)piperazino)(1-phenyl-5-(trifluoromethyl)-1H-pyrazol-4-yl)methanone results in increased expression of mRNA:
- alpl, bmp2a, runx2a, spp1 (PMID 25789987)

Effects on cell and tissue processes:
- (4-(7-chloroquinolin-4-yl)piperazino)(1-phenyl-5-(trifluoromethyl)-1H-pyrazol-4-yl)methanone results in increased embryonic cranial skeleton morphogenesis, in Embryo, Nonmammalian, Bone and Bones (PMID 25789987)
- (4-(7-chloroquinolin-4-yl)piperazino)(1-phenyl-5-(trifluoromethyl)-1H-pyrazol-4-yl)methanone results in increased notochord development, in Embryo, Nonmammalian, Notochord (PMID 25789987)
- (4-(7-chloroquinolin-4-yl)piperazino)(1-phenyl-5-(trifluoromethyl)-1H-pyrazol-4-yl)methanone results in increased otolith development, in Embryo, Nonmammalian, Bone and Bones (PMID 25789987)
